Reaction: H2O + 2 NADP+ + dTDPglucose <-> 2 H+ + 2 NADPH + dTDP-D-glucuronate (SABIO-RK)